# NrtR regulon

Organism: Frankia sp. EAN1pec
Source: RegPrecise 3
Regulator type: Transcription factor
Regulation mode: repressor
Size: 4 genes in 3 operons
Method: comparative genomics reconstruction; positions are relative to the first gene's start codon

Regulated operons:
Operon nrtR
  Sites: TTATCGTCGAACTGACGATAA at -79 (score 6.2); TTCTCGTCAACCTGACGAGAT at -33 (score 4.7)
  nrtR (Franean1_6653): Nudix-related transcriptional regulator NrtR
Operon PF01145-nadF
  Sites: ATCTCGTCAGGTTGACGAGAA at -87 (score 4.7); TTATCGTCAGTTCGACGATAA at -41 (score 6.2)
  PF01145 (Franean1_6652): band 7 protein
  nadF (Franean1_6651): ATP-NAD kinase, PpnK-type
Operon nadA
  Site: TTAGAGTCTGAACGACCATTA at -97 (score 5.4)
  nadA (Franean1_1796): Quinolinate synthetase (EC 4.1.99.-)

Biological process: NAD biosynthesis
Effector: Adenosine diphosphate ribose
Regulator family: NrtR
Regulator locus tag: Franean1_6653
Regulog: NrtR - Frankineae/Propionibacterineae/Pseudonocardiaceae
